Drug: Polyestradiol phosphate (INN)
KEGG drug D07434
Also called: Estradurin (TN)

Properties:
- Formula: (C18H22O4P)n

Efficacy:
- Antineoplastic, Estrogen receptor agonist

Targets:
- NR3A1 (ESR1)

Pathways of the targets:
- Estrogen signaling pathway (hsa04915)
- Pathways in cancer (hsa05200)

Interactions:
- Drug interaction

Class:
- Hormonal agent
- DG01986  Estrogen
- DG01584  Estrogen receptor agonist

Classification:
- Anatomical Therapeutic Chemical (ATC) classification > L ANTINEOPLASTIC AND IMMUNOMODULATING AGENTS > L02 ENDOCRINE THERAPY > L02A HORMONES AND RELATED AGENTS > L02AA Estrogens > L02AA02 Polyestradiol phosphate
- Drug groups > Hormonal agent > DG01986  Estrogen
- Drug groups > Hormonal agent > DG01584  Estrogen receptor agonist
- Target-based classification of drugs > Nuclear receptors > Estrogen like receptors > Estrogen receptor > NR3A1 (ESR1)

Comment:
- ATC code: L02AA02

Cross-references:
- CAS: 28014-46-2
- PubChem: 51091766
